Organism: Saccharomyces cerevisiae S288C
EC: 2.3.1.254
Location: Cytoplasm
General function: Involved in N-acetyltransferase activity
Specific function: Catalytic subunit of the NatB N-terminal acetyltransferase, which catalyzes acetylation of the amino- terminal methionine residues of all proteins beginning with Met- Asp or Met-Glu and of some proteins beginning with Met-Asn or Met- Met. NatB acetylates TPM1 protein and regulates tropomyocin-actin interactions

Metabolites:
Coenzyme A; Acetyl-CoA

Gene Ontology:
Function: catalytic activity; transferase activity; transferase activity, transferring acyl groups; transferase activity, transferring acyl groups other than amino-acyl groups; acyltransferase activity; acetyltransferase activity; N-acetyltransferase activity
Process: metabolic process

References:
PMID 9169875, PMID 10545125, PMID 12783868, PMID 14562095, PMID 14562106, PMID 12808144

Protein: N-terminal acetyltransferase B complex catalytic subunit NAT3 (NAT3, YPR131C, UniProt Q06504); also called NatB complex subunit NAT3, NatB Nalpha terminal acetyltransferase 3